Flagellar basal-body rod protein FlgF (flgF, b1077, UniProt P75938)

Organism: Escherichia coli K-12 MG1655
General function: bacterial-type flagellum-dependent cell motility

Gene Ontology:
Function: bacterial-type flagellum basal body; bacterial-type flagellum-dependent cell motility